MNXR134947: 14-methyl-trans-pentadec-2-enoyl-ACP:NAD+ oxidoreductase (A-specific)

Reaction: NADH (MNXM10) + 14-methyl-trans-pentadec-2-enoyl-ACP (MNXM8025) = 14-methyl-pentadecanoyl-ACP (MNXM8023) + NAD(+) (MNXM8)
Not balanced or not checked.
Compounds:
- NADH (MNXM10; chebi:57945), C21H27N7O14P2, charge -2, SMILES NC(=O)C1=CN([C@@H]2O[C@H](COP(=O)([O-])OP(=O)([O-])OC[C@H]3O[C@@H](N4C=NC5=C4N=CN=C5N)[C@H](O)[C@@H]3O)[C@@H](O)[C@H]2O)C=CC1
- 14-methyl-trans-pentadec-2-enoyl-ACP (MNXM8025; seedM:cpd11568)
- 14-methyl-pentadecanoyl-ACP (MNXM8023; seedM:cpd11569)
- NAD(+) (MNXM8; chebi:57540), C21H26N7O14P2, charge -1, SMILES NC(=O)C1=CC=C[N+]([C@@H]2O[C@H](COP(=O)([O-])OP(=O)([O-])OC[C@H]3O[C@@H](N4C=NC5=C4N=CN=C5N)[C@H](O)[C@@H]3O)[C@@H](O)[C@H]2O)=C1
EC numbers: 1.3.1.0

The same reaction in each source database:
- ModelSEED rxn05450 (14-methyl-trans-pentadec-2-enoyl-ACP:NAD+ oxidoreductase (A-specific)): NADH + H+ + 14-methyl-trans-pentadec-2-enoyl-ACP = NAD + 14-methyl-pentadecanoyl-ACP
